MNXR180669: linoleoyl-CoA hydrolase (18:2(9Z,12Z))

Reaction: linoleic acid (all cis C18:2) n-6 + CoA = (9Z,12Z)-octadecadienoyl-CoA + H2O
Not balanced or not checked.
Compounds:
- linoleic acid (all cis C18:2) n-6 (MNXM527963; seedM:cpd30347)
- CoA (MNXM727276; chebi:57287), C21H32N7O16P3S, charge -4, SMILES CC(C)(COP(=O)([O-])OP(=O)([O-])OC[C@H]1O[C@@H](N2C=NC3=C2N=CN=C3N)[C@H](O)[C@@H]1OP(=O)([O-])[O-])[C@@H](O)C(=O)NCCC(=O)NCCS
- (9Z,12Z)-octadecadienoyl-CoA (MNXM735506; chebi:57383), C39H62N7O17P3S, charge -4, SMILES CCCCC/C=C\C/C=C\CCCCCCCC(=O)SCCNC(=O)CCNC(=O)[C@H](O)C(C)(C)COP(=O)([O-])OP(=O)([O-])OC[C@H]1O[C@@H](N2C=NC3=C2N=CN=C3N)[C@H](O)[C@@H]1OP(=O)([O-])[O-]
- H2O (WATER; mnx:WATER), H2O, charge 0, SMILES [H]O[H]

The same reaction in each source database:
- ModelSEED rxn34621 (linoleoyl-CoA hydrolase (18:2(9Z,12Z)); R_FACOAE1829Z12Z): H2O + linoleic coenzyme A = CoA + H+ + linoleic acid (all cis C18:2) n-6
